Threonine
Bos taurus, Comparative Toxicogenomics Database, MeSH D013912

Effects on cell and tissue processes:
- [Folic Acid affects amino acid biosynthetic process] which results in increased abundance of Threonine, in Plasma (PMID 17582128)
